Pathway: fatty acid biosynthesis
Organism: Caulobacter vibrioides (strain ATCC 19089 / CIP 103742 / CB 15) (Caulobacter crescentus)

Class: Lipid metabolism

Member: Acyl carrier protein, gene acpP (CC_1677), UniProt Q9A7P3
  Location: Cytoplasm
  Function: Carrier of the growing fatty acid chain in fatty acid biosynthesis.
  Evidence for the pathway: by sequence model
Member: 3-hydroxydecanoyl-[acyl-carrier-protein] dehydratase, gene fabA (CC_3720), UniProt Q9A246, EC 4.2.1.59, 5.3.3.14
  a (3R)-hydroxyacyl-[ACP] = a (2E)-enoyl-[ACP] + H2O [RHEA:13097]
  (3R)-hydroxydecanoyl-[ACP] = (2E)-decenoyl-[ACP] + H2O [RHEA:41860]
  (2E)-decenoyl-[ACP] = (3Z)-decenoyl-[ACP] [RHEA:23568]
  Location: Cytoplasm
  Function: Necessary for the introduction of cis unsaturation into fatty acids. Catalyzes the dehydration of (3R)-3-hydroxydecanoyl-ACP to E-(2)-decenoyl-ACP and then its isomerization to Z-(3)-decenoyl-ACP. Can catalyze the dehydratase reaction for beta-hydroxyacyl-ACPs with saturated chain lengths up to 16:0, being most active on intermediate chain length.
  Evidence for the pathway: by sequence model
Member: Beta-ketoacyl-[acyl-carrier-protein] synthase III, gene fabH (CC_1369), UniProt Q9A8I4, EC 2.3.1.180
  malonyl-[ACP] + acetyl-CoA + H(+) = 3-oxobutanoyl-[ACP] + CO2 + CoA [RHEA:12080]
  Location: Cytoplasm
  Evidence for the pathway: by sequence model
